Organism: Clostridium botulinum (strain Langeland / NCTC 10281 / Type F)

Sub-pathway: GMP from XMP (L-Gln route)
Step 1 of 1: GMP synthase [glutamine-hydrolyzing], gene guaA (CLI_3465), UniProt A7GIN0, EC 6.3.5.2
  XMP + L-glutamine + ATP + H2O = GMP + L-glutamate + AMP + diphosphate + 2 H(+) [RHEA:11680]
  Evidence for the pathway: by sequence model

Pathway: GMP biosynthesis (purine metabolism) in Clostridium botulinum (strain Langeland / NCTC 10281 / Type F).
